Type: protein
Organism: Homo sapiens

Curated causal relations that act on it:
1. MAPK8 (Mitogen-activated protein kinase 8) up-regulates the activity of [this protein] by phosphorylation at Ser455 (TKPTLPPsPLMAARR).
  Evidence (PMID 28092672): Furthermore, we identify that BPGAP1 (a BCH domain-containing, Cdc42GAP-like Rho GTPase-activating protein) promotes MEK partner 1 (MP1)-induced ERK activation on late endosome through scaffolding MP1/MEK1 complex. This regulatory function requires phosphorylation of BPGAP1 by JNK at its C terminal tail (Ser424) to unlock its autoinhibitory conformation.

Regulated entity: ARHGAP8
Identifier: P85298
Protein name: Rho GTPase-activating protein 8